Cypermethrin: biotransformation pathway (enviPath, EAWAG-BBD)

Cypermethrin is a synthetic insecticide of the pyrethroid family, which derive from botanical pyrethrins. Cypermethrin is classified as a Type II pyrethroid due to its alpha-cyano group. In the United States, about 1 million pounds of cypermethrin are applied annually, mostly to cotton crops (US EPA, 2008). Cypermethrin has relatively low toxicity for mammals and birds, although it is highly toxic for fish and aquatic invertebrates ([http://www.ncbi.nlm.nih.gov/pubmed/2646661|Bradbury and Coats, 1989]). The major route of cypermethrin biodegradation begins with ester hydrolysis (Roberts TR and Standen ME, Pest Management Science, 8:305-319, 1977), a common initial step in pyrethroid metabolism, to produce the carboxylate, 3-(2,2-dichloroethenyl)-2,2-dimethylcyclopropanecarboxylate. The other product, cyano-3-phenoxybenzyl alcohol, contains the cyanohydrin functional group, which is unstable in the presence of water. The cyanohydrin eliminates HCN in a non-enzymatic reaction to produce 3-phenoxybenzaldehyde ([http://www.ncbi.nlm.nih.gov/pubmed/429687|Shono et al., 1979]).